MET12 (SGD:S000005944)
GO-CAM causal activity model. Organism: Saccharomyces cerevisiae S288C.

Annotated activities:
- MET12 has methylenetetrahydrofolate reductase [NAD(P)H] activity [direct assay: PMID 10600168]
- MET12 acts in tetrahydrofolate interconversion [direct assay: PMID 10600168]